PTPRK (Homo sapiens): relations recorded in Comparative Toxicogenomics Database
Gene-to-gene relations here were derived automatically, often by joining two papers through a shared chemical. They need not mean that one gene acts on the other.

PTPRK has its expression controlled by TGFB1 [PMID 30165855].
PTPRK has its state changed by AQP7 [PMID 11972053, 32406909]; AQP9 [PMID 11972053, 19341753, 32406909]; AS3MT [PMID 28537708, 32406909]; CTSL [PMID 23968587, 32406909]; GSTO1 [PMID 16930657, 32406909]; PNP [PMID 12928150, 19248796, 32406909]; SLCO1B1 [PMID 16479312, 32406909].
PTPRK is affected by 14-Deoxy-11,12-didehydroandrographolide [PMID 22101062]; 17beta-estradiol [PMID 22574217, 30165855, 32145629]; 5-aza-2'-deoxycytidine [PMID 17630775]; CGP 52608 [PMID 28238834]; FR900359 [PMID 37730182]; GW 7647 [PMID 31628012]; N(alpha)-methyl-L-tryptophan [PMID 31054353]; S-(1,2-dichlorovinyl)-L-cysteine [PMID 35811015]; Tanshinone I [PMID 15849732]; Vincristine [PMID 23649840]; acrolein [PMID 32699268, 32845096]; aflatoxin B1 [PMID 19770486, 20106945, 21641981, 22100608, 27153756]; all-trans-retinoic acid [PMID 17045167]; alpha-pinene [PMID 32699268]; aristolochic acid A [PMID 33212167]; arsenite(3-) [PMID 32406909]; benzo[a]pyrene [PMID 19770486, 20106945, 21632981, 21714911, 21715664, 22316170 and 1 more]; benzo[a]pyrene diol epoxide I [PMID 19150397]; bisphenol A [PMID 25047013, 25181051, 30951980, 31601247, 32145629, 33376534 and 1 more]; bisphenol F [PMID 31601247]; butanal [PMID 26079696]; cadmium dichloride [PMID 26472689]; caffeine [PMID 35688186]; cisplatin [PMID 19561079, 24280081, 27392435]; copper(II) sulfate [PMID 19549813].
PTPRK is affected by coumarin [PMID 35688186]; coumestrol [PMID 19167446]; cyclosporin A [PMID 19770486, 25562108]; diethylstilbestrol [PMID 36621641]; fonofos [PMID 22847954]; formaldehyde [PMID 20655997]; fulvestrant [PMID 31601247]; gallic acid [PMID 34408198]; ivermectin [PMID 32959892]; lipopolysaccharide [PMID 35811015]; methylmercury chloride [PMID 28001369]; mifepristone [PMID 17584828]; nickel dichloride [PMID 17312168]; ozone [PMID 32699268, 32845096]; paracetamol [PMID 21420995, 22230336]; parathion [PMID 22847954]; pentanal [PMID 26079696]; quercetin [PMID 21632981]; silicon dioxide [PMID 25895662]; sodium arsenite [PMID 21925251, 29301061, 29361514]; sunitinib [PMID 31533062]; taurine [PMID 16579726]; temozolomide [PMID 31758290]; terbufos [PMID 22847954]; thimerosal [PMID 27188386].
PTPRK is affected by trichostatin A [PMID 24935251]; valproic acid [PMID 23179753, 25979313, 27188386]; volatile organic compound [PMID 32699268].
PTPRK is in a complex with G3BP1; RORA.